EC 5.4.1.3: 2-methylfumaryl-CoA isomerase (BRENDA)
Reaction: 2-methylfumaryl-CoA = 3-methylfumaryl-CoA
Class: Isomerases > Intramolecular transferases > Transferring acyl groups
Synonyms: MCT, mesaconyl-CoA C1-C4 CoA transferase
BRENDA pathways: ethylmalonyl-CoA pathway
KEGG pathways: Microbial metabolism in diverse environments
MetaCyc pathways: glyoxylate assimilation

Protein in Chloroflexus aurantiacus: mct (A9WC36) [Zarzycki 2009]
Natural substrates and products in Chloroflexus aurantiacus: 2-methylfumaryl-CoA <=> 3-methylfumaryl-CoA (the enzyme is part of the 3-hydroxypropanoate cycle for carbon assimilation) [Zarzycki 2009]
Substrates and products in Chloroflexus aurantiacus: 2-methylfumaryl-CoA <=> 3-methylfumaryl-CoA (2-methylfumaryl-CoA i.e. (E)-3-carboxy-2-methylprop-2-enoyl-CoA. The enzyme acts as an intramolecular CoA transferase and does not transfer CoA to free mesaconate; product: 3-methylfumaryl-CoA i.e. (E)-3-carboxybut-2-enoyl-CoA) [Zarzycki 2009]
Inhibitors (-) in Chloroflexus aurantiacus: hydroxylamine [Zarzycki 2009]; sodium borohydride has no effect [Zarzycki 2009]
kcat in Chloroflexus aurantiacus: 840 s-1 for 2-methylfumaryl-CoA (55°C, pH not specified in the publication) [Zarzycki 2009]
Function in Chloroflexus aurantiacus: physiological function (the enzyme is part of the 3-hydroxypropanoate cycle for carbon assimilation) [Zarzycki 2009]
Subunits in Chloroflexus aurantiacus: homodimer (2 * 47000) [Zarzycki 2009]
Molecular weight in Chloroflexus aurantiacus: 47000 Da (2 * 47000) [Zarzycki 2009]; 73000 Da (gel filtration) [Zarzycki 2009]
pH optimum in Chloroflexus aurantiacus: 7.5-7.8 (at 20°C) [Zarzycki 2009]
pH range in Chloroflexus aurantiacus: 6.6 (at 20°C, 50% of maximal activity) [Zarzycki 2009]
Temperature optimum in Chloroflexus aurantiacus: 55 °C (assay at) [Zarzycki 2009]
Cloning in Chloroflexus aurantiacus: expressed in Escherichia coli as an N-terminal His10-tagged protein [Zarzycki 2009]
Names used in Chloroflexus aurantiacus: MCT [Zarzycki 2009]; mesaconyl-CoA C1-C4 CoA transferase [Zarzycki 2009]

Protein in Roseiflexus castenholzii: Rcas_0911 (A7NHS9) [Min 2022]
Substrates and products in Roseiflexus castenholzii: mesaconyl-C1-CoA <=> mesaconyl-C4-CoA [Min 2022]; mesaconyl-C4-CoA <=> mesaconyl-C1-CoA [Min 2022]
Subunits in Roseiflexus castenholzii: homodimer (x-ray crystallography) [Min 2022]
Crystal structure in Roseiflexus castenholzii: hanging drop vapor diffusion method, using 14% (w/v) PEG 4000, 0.1M Li2SO4, 0.1M sodium citrate [Min 2022]
Cloning in Roseiflexus castenholzii: expressed in Escherichia coli BL21(DE3) cells [Min 2022]
Purification in Roseiflexus castenholzii: Ni2+-chelating affinity column chromatography and Superdex 200 gel filtration [Min 2022]
Names used in Roseiflexus castenholzii: MCT [Min 2022]; mesaconyl-CoA C1-C4 CoA transferase [Min 2022]; mesaconyl-coenzyme A transferase [Min 2022]

Protein in Roseiflexus castenholzii DSM 13941: Rcas_0911 (A7NHS9) [Min 2022]
Substrates and products in Roseiflexus castenholzii DSM 13941: mesaconyl-C1-CoA <=> mesaconyl-C4-CoA [Min 2022]; mesaconyl-C4-CoA <=> mesaconyl-C1-CoA [Min 2022]

References:
[Zarzycki 2009] Zarzycki, J.; Brecht, V.; Muller, M.; Fuchs, G. Identifying the missing steps of the autotrophic 3-hydroxypropionate CO2 fixation cycle in Chloroflexus aurantiacus (2009), Proc. Natl. Acad. Sci. USA, 106, 21317-21322.
[Min 2022] Min, Z.; Zhang, X.; Wu, W.; Xin, Y.; Liu, M.; Wang, K.; Zhang, X.; He, Y.; Fan, C.; Wang, Z.; Xu, X. Crystal structure of an intramolecular mesaconyl-coenzyme A transferase from the 3-hydroxypropionic acid cycle of Roseiflexus castenholzii (2022), Front. Microbiol., 13, 923367.